Compound: Oligosaccharide with 4-deoxy-alpha-D-gluc-4-enuronosyl group
KEGG compound C04810
Also called: Oligosaccharide with 4-deoxy-alpha-D-galact-4-enuronosyl group

[Properties]
  Formula: C6H7O6(C6H8O6)n

[Reactions]
  Pectate <=> Oligosaccharide with 4-deoxy-alpha-D-gluc-4-enuronosyl group + Pectate (R08694, EC 4.2.2.2)

[Cross-references]
  PubChem: 7372
  ChEBI: 7763
